GABBR2 (gamma-aminobutyric acid (GABA) B receptor, 2)
Signalling relations curated in SPIKE. Organism: Homo sapiens.

- Member of: GLUTAMATE receptors (family)
- Interacts with: NSF [PMID 16724110]; SH3GL3 (IP) [PMID 16169070, 16713569]; ATF4 (IP) [PMID 16189514]; GABBR1 (IP) [PMID 16724110]